Secreted to blood
Organism: Homo sapiens
Source: HPA secretome, mainclass

Members (718):
1. 2, A1BG, A2M, ACE, ACE2, ACP3, ADA2, ADAM28, ADAMTS13, ADGRE3, ADGRE5, ADGRG1, ADIPOQ, ADM, ADM2, AFM, AFP, AGGF1, AGT, AHSG, AIMP1, ALB, AMBP, AMH, ANG, ANGPT1, ANGPT2, ANGPT4, ANGPTL1, ANGPTL2, ANGPTL3, ANGPTL4, ANGPTL6, ANGPTL8, ANXA1, ANXA2, AOAH, APCS, APOA1, APOA2, APOA4, APOA5, APOB, APOC1, APOC2, APOC3, APOC4, APOD, APOE, APOF
2. APOH, APOL1, APOL4, APOM, APOO, ART4, ASIP, ATRN, AVP, AZGP1, AZU1, BCHE, BDNF, BGLAP, BMP10, BMP2, BMP4, BMP6, BMP7, BMP8A, BMP8B, BPI, BTC, BTD, C16orf89, C17orf99, C1QA, C1QB, C1QC, C1QTNF1, C1QTNF12, C1QTNF2, C1QTNF3, C1QTNF5, C1QTNF6, C1QTNF7, C1QTNF9, C1R, C1RL, C1S, C1orf54, C2, C3, C4A, C4B, C4BPA, C4BPB, C5, C6, C6orf120
3. C7, C8A, C8B, C8G, C9, CALCA, CALCB, CARTPT, CCDC126, CCDC134, CCDC3, CCK, CCL1, CCL11, CCL13, CCL14, CCL15, CCL16, CCL17, CCL18, CCL19, CCL2, CCL20, CCL21, CCL22, CCL23, CCL24, CCL25, CCL26, CCL27, CCL28, CCL3, CCL3L1, CCL4, CCL4L1, CCL5, CCL7, CCL8, CCN3, CD14, CD163, CD40, CD40LG, CD55, CD5L, CD6, CETP, CFB, CFD, CFH
4. CFHR1, CFHR2, CFHR3, CFHR4, CFHR5, CFI, CFP, CGA, CGB1, CGB8, CHI3L1, CHI3L2, CHIT1, CKLF, CLCF1, CLEC18A, CLEC18B, CLEC18C, CLEC3B, CLU, CMA1, COLEC10, COLEC11, COLQ, COPA, CP, CPA3, CPAMD8, CPB2, CPN1, CPN2, CPQ, CREG1, CRELD2, CRH, CRHBP, CRISPLD2, CRP, CRTAP, CSF1, CSF2, CSF2RA, CSF3, CSH1, CSH2, CSHL1, CST3, CST7, CT55, CTF1
5. CTSB, CTSD, CTSW, CUTA, CX3CL1, CXCL1, CXCL10, CXCL11, CXCL12, CXCL13, CXCL14, CXCL16, CXCL17, CXCL2, CXCL3, CXCL5, CXCL6, CXCL8, CXCL9, DEFA4, DHRSX, DNASE1L3, EBI3, ECRG4, EDIL3, EDN1, EDN2, EDN3, EFNA1, EFNA4, EGFR, ELANE, EMC10, ENHO, ENTPD5, ENTPD6, EPO, ERAP1, ERAP2, EREG, ERFE, ERVMER34-1, ESM1, F10, F11, F12, F13A1, F13B, F2, F3
6. F5, F7, F8, F9, FAM177A1, FAM3B, FAP, FAS, FASLG, FBN1, FCER2, FCGR3A, FCGR3B, FCMR, FCN1, FCN2, FCN3, FCRL5, FETUB, FGA, FGB, FGF19, FGF21, FGF23, FGFBP2, FGG, FGL1, FGL2, FLT1, FLT4, FN1, FOLR1, FOLR2, FOLR3, FSHB, FST, FSTL1, FSTL4, FUCA2, GAL, GAS6, GC, GCG, GDF1, GDF11, GDF15, GDF2, GDF3, GDF5, GDF6
7. GH1, GH2, GHR, GHRL, GIP, GNLY, GNRH1, GNRH2, GPHA2, GPHB5, GPI, GPLD1, GPX3, GPX7, GREM1, GREM2, GRN, GRP, GSN, GUCA2A, GUCA2B, GZMA, GZMB, GZMH, GZMK, GZMM, HABP2, HAMP, HBEGF, HCRT, HGF, HGFAC, HLA-G, HMSD, HP, HPR, HPX, HRG, HTRA1, HYAL1, HYAL3, IAPP, IFNA10, IFNA13, IFNA14, IFNA16, IFNA17, IFNA2, IFNA21, IFNA4
8. IFNA5, IFNA6, IFNA7, IFNA8, IFNAR2, IFNB1, IFNE, IFNG, IFNK, IFNL1, IFNL2, IFNL3, IFNW1, IGF1, IGF2, IGFALS, IGFBP1, IGFBP2, IGFBP3, IGFBP4, IGFBP5, IGFBP6, IGFBP7, IGFBPL1, IGHV4-38-2, IGIP, IGLL1, IGLL5, IL10, IL11, IL12A, IL12B, IL13, IL15, IL15RA, IL16, IL17A, IL17B, IL17C, IL17D, IL17F, IL18, IL18BP, IL19, IL1A, IL1B, IL1F10, IL1R1, IL1R2, IL1RAP
9. IL1RL1, IL1RN, IL2, IL20, IL21, IL22, IL22RA2, IL23A, IL24, IL25, IL26, IL27, IL3, IL31, IL32, IL33, IL34, IL36A, IL36B, IL36G, IL36RN, IL37, IL4, IL4I1, IL4R, IL5, IL6, IL6ST, IL7, IL9, INHA, INHBA, INHBB, INHBC, INHBE, INS, INSL3, INSL4, INSL5, INSL6, ISG15, ITIH1, ITIH2, ITIH3, ITIH4, ITIH6, ITLN1, JAM3, JCHAIN, KL
10. KLK15, KLKB1, KNG1, LBP, LCAT, LEAP2, LECT2, LEP, LEPR, LGALS1, LGALS3, LGALS3BP, LGALS9, LGI2, LHB, LILRA2, LILRA5, LIPC, LIPG, LIPH, LPA, LPL, LRG1, LTA, LTBP3, LY86, LY96, LYZ, MAN2B2, MASP1, MASP2, MBL2, MDK, MENT, MET, METRNL, METTL9, MFGE8, MGP, MIA, MIF, MLN, MMP25, MMP9, MTCL2, MTRNR2L1, MTRNR2L10, MTRNR2L11, MTRNR2L12, MTRNR2L4
11. MTRNR2L6, MTRNR2L8, MYDGF, MZB1, NAMPT, NAXE, NELL2, NICOL1, NMB, NODAL, NOG, NOTCH2NLA, NPC2, NPPA, NPPB, NPPC, NPTX2, NPW, NPY, NRG1, NRG2, NRTN, NUCB1, OIT3, ORM1, ORM2, OSM, OXT, PCDH12, PCSK1N, PCSK5, PCSK9, PDGFA, PDGFB, PDGFC, PDGFD, PF4, PF4V1, PGF, PGLYRP1, PGLYRP2, PI16, PI3, PIBF1, PILRA, PINLYP, PKDCC, PLA2G12A, PLA2G12B, PLA2G2A
12. PLA2G3, PLA2G7, PLA2R1, PLAT, PLAU, PLG, PLGLB1, PLTP, PMCH, PNOC, POMC, PON1, PON2, PON3, PPBP, PPIA, PPIB, PPY, PRADC1, PRL, PROC, PROK1, PROK2, PROS1, PROZ, PRSS23, PRSS33, PRSS57, PRTN3, PTGDS, PTH, PTK7, PTN, PTX3, PYY, PZP, QPCT, RARRES2, RBP4, REN, RETN, RETNLB, RLN1, RLN2, RLN3, RNASE2, RNASE3, RNASE4, RNASE6, RNASET2
13. RNLS, RSPO3, RSPRY1, S100A12, S100A8, S100A9, SAA1, SAA2, SAA4, SCG2, SCG5, SCGB3A1, SCPEP1, SCT, SCUBE1, SCUBE2, SCUBE3, SDC1, SDC4, SELENOP, SEMA3F, SEMA3G, SERPINA1, SERPINA10, SERPINA11, SERPINA3, SERPINA4, SERPINA5, SERPINA6, SERPINA7, SERPINA9, SERPINC1, SERPIND1, SERPINE1, SERPINF1, SERPINF2, SERPING1, SHBG, SLAMF1, SLPI, SMPD1, SMPDL3A, SMPDL3B, SOD3, SORL1, SPARC, SPINK2, SPINK8, SPINT1, SPOCK1
14. SPOCK2, SPON1, SPON2, SPP1, SPP2, SPX, SRPX2, SST, ST6GAL1, SVBP, TAC1, TAC4, TCN1, TCN2, TEK, TF, TFPI, TFRC, TGFA, TGFB1, TGFB2, TGFB3, TGFBI, TGFBR3, THPO, THSD7A, TIMP1, TNF, TNFAIP6, TNFRSF18, TNFRSF1A, TNFRSF1B, TNFRSF6B, TNFSF10, TNFSF11, TNFSF12, TNFSF13, TNFSF13B, TNFSF14, TNFSF15, TOR2A, TPSAB1, TPSB2, TSHB, TSLP, TTR, UCN, UCN2, UCN3, UTS2
15. VASH1, VASH2, VCAN, VEGFA, VEGFB, VEGFC, VEGFD, VGF, VIP, VMO1, VSTM1, VTN, VWF, WDR25, XCL1, XCL2, XYLT1, XYLT2